Measured equilibrium constants and enthalpies of enzyme-catalysed reactions
ATP(aq) + succinate(aq) + CoA(aq) = ADP(aq) + phosphate(aq) + succinyl-CoA(aq)
  Kaufman S.; Alivisatos S.G.A.; J. Biol. Chem.; 216 141 (1955). Method: spectrophotometry. Buffer: Tris (0.10 mol dm-3) + HCl.
  - K' 0.27, T 293.15 K, pH 7.4, rating B

Thermodynamics of the reactions of succinate-CoA ligase (ADP forming) (EC 6.2.1.5), NIST TECRDB.